# NsrR regulon

Organism: Bacillus clausii KSM-K16
Source: RegPrecise 3
Regulator type: Transcription factor
Regulation mode: repressor
Size: 2 genes in 2 operons
Method: comparative genomics reconstruction; positions are relative to the first gene's start codon

Regulated operons:
- nsrR. Sites: AAAATAAGTATTTTATATATATATTTA at -173 (score 6.9); TAAATCAATATTTAAAATGCATATTAT at -126 (score 5.8). Genes: nsrR (ABC0349): Transcription regulator of nitrosative stress response, Rrf2 family.
- hmp. Sites: ATAATATGCATTTTAAATATTGATTTA at -91 (score 5.8); TAAATATATATATAAAATACTTATTTT at -44 (score 6.9). Genes: hmp (ABC0350): Flavohemoprotein.

Biological process: Nitrosative stress response
Effector: Nitric oxide
Regulator family: Rrf2
Regulator locus tag: ABC0349
Regulog: NsrR - Bacillales
